Thiamine Metabolism in Pseudomonas putida KT2440
Subsystem of iJN746, a genome-scale metabolic model of Pseudomonas putida KT2440. It holds 2 reactions and 2 genes.

1. 4-amino-2-methyl-5-phosphomethylpyrimidine synthetase (AMPMS2)
   5-amino-1-(5-phospho-D-ribosyl)imidazole + H2O + NAD+ => 4-Amino-2-methyl-5-phosphomethylpyrimidine + 2 Formate + 3 H+ + NADH  (cytosol)
   Genes: thiC [PP_4922]
   MetaNetX MNXR142626

2. Hydroxymethylpyrimidine kinase (ATP) (HMPK1), EC 2.7.1.49
   4-Amino-5-hydroxymethyl-2-methylpyrimidine + ATP => 4-Amino-2-methyl-5-phosphomethylpyrimidine + ADP + H+  (cytosol)
   Genes: thiD [PP_4782]
   MetaNetX MNXR143164